# E74-like factor 1/2/4
KEGG ortholog K09428
Symbol: ELF1_2_4

[Pathways]
* Apoptosis - fly (map04214)

[Diseases]
* Familial Behcet-like autoinflammatory syndrome (H02592)

[Functional classification]
* KEGG Orthology (KO) > Brite Hierarchies > Protein families: genetic information processing > Transcription factors
* Transcription factors > Eukaryotic type > Helix-turn-helix > Tryptophan clusters Ets-type

[Genes in model organisms]
* Homo sapiens (human): ELF1, ELF2, ELF4
* Mus musculus (house mouse): Elf1, Elf4, Elf2
* Drosophila melanogaster (fruit fly): Eip74EF
* Caenorhabditis elegans (nematode): elf-1
* Rattus norvegicus (rat): Elf4, Elf2, Elf1
* Danio rerio (zebrafish): elf1, elf2b, elf2a

[References]
* Oettgen P et al. Characterization of NERF, a novel transcription factor related to the Ets factor ELF-1. Mol Cell Biol 16:5091-106 (1996) PMID:8756667
* Sashida G et al. ELF4/MEF activates MDM2 expression and blocks oncogene-induced p16 activation to promote transformation. Mol Cell Biol 29:3687-99 (2009) doi:10.1128/MCB.01551-08
